ATP6V1G1
Organism: Homo sapiens
Identifier: O75348
Protein name: V-type proton ATPase subunit G 1

Regulation collected from pathway and interaction resources:
1. AR (Androgen receptor) regulates transcription of ATP6V1G1 [HTRIdb; PMID 20610535]
2. Binding partners, no direction known: AP2B1 [HPRD, SPIKE; PMID 16189514]; ATP6V1E1 [HINT, HPRD, SPIKE; PMID 33065002, 35271311, 35672408, 35994636, 16169070, 14667819]; ATP6V1E2 [HuRI, IntAct; PMID 21516116, 25416956, 30021884, 32296183]

Intercellular roles and location: intracellular, plasma membrane, receptor